Caption: Integrated neuro-metabolic model of the bidirectional relationship between epilepsy, obesity, and metabolic syndrome. The figure illustrates six interconnected pathological domains—epilepsy, neuroinflammation, insulin resistance, intestinal dysbiosis/gut-brain axis disruption, obesity, and autonomic dysfunction—converging on a central hub of oxidative stress and mitochondrial dysfunction. Bidirectional arrows denote mutually reinforcing pathogenic relationships. Epilepsy drives microglial and astrocytic activation, releasing pro-inflammatory cytokines and compromising BBB integrity, which heightens neuronal excitability via glutamatergic upregulation and GABAergic suppression. Obesity promotes fat accumulation, adipokine and free fatty acid (FFA) dysregulation, and hypothalamic dysfunction, while peripheral insulin resistance induces lipolysis and lipotoxicity. Gut dysbiosis reduces short-chain fatty acid (SCFA) production, increases intestinal permeability, activates TLR4 signaling, and suppresses BDNF expression. Chronic activation of the hypothalamic-pituitary-adrenal (HPA) axis via the vagus nerve sustains cortisol and cytokine elevation, amplifying autonomic dysfunction. Indoleamine 2,3-dioxygenase (IDO) activation redirects tryptophan metabolism toward quinolinic and kynurenic acid, further modulating neuronal excitability. The ketogenic diet is depicted as a therapeutic modulator of the gut-brain axis. Collectively, these pathways establish a self-perpetuating neuro-metabolic continuum in which neurological and systemic metabolic dysfunction are mechanistically inseparable. Created in BioRender. Carpinteyro, S. (2026) https://BioRender.com/h412d3k (accessed on 23 March 2026)
Paper: The Hidden Metabolic Roots of Epilepsy. Carmen Rubio, et al. Biomedicines. 2026 Apr;14(4). PMC13113497, F5
Pathway figure: Integrated neuro-metabolic model of the bidirectional relationship between epilepsy, obesity, and metabolic syndrome
